bellidifolin
Mus musculus, Comparative Toxicogenomics Database, MeSH C091291

Bellidifolin results in increased expression of:
- Insr, Irs1 (PMID 19962285)

Bellidifolin results in decreased activity of protein:
- Gck (PMID 19962285)

Interactions in context:
- bellidifolin inhibits the reaction [Isoproterenol results in increased expression of ADAM17 mRNA] (PMID 37528096)
- bellidifolin inhibits the reaction [Isoproterenol results in increased expression of BRD4 mRNA] (PMID 37528096)
- bellidifolin inhibits the reaction [Isoproterenol results in increased expression of BRD4 protein] (PMID 37528096)
- bellidifolin inhibits the reaction [Isoproterenol results in increased expression of MYH7 protein] (PMID 37528096)
- bellidifolin inhibits the reaction [Isoproterenol results in increased expression of NOX4 mRNA] (PMID 37528096)
- bellidifolin inhibits the reaction [Isoproterenol results in increased expression of NOX4 protein] (PMID 37528096)
- bellidifolin inhibits the reaction [Isoproterenol results in increased expression of NPPA protein] (PMID 37528096)
- bellidifolin inhibits the reaction [Isoproterenol results in increased expression of NPPB protein] (PMID 37528096)
- bellidifolin inhibits the reaction [TGFB1 protein results in increased phosphorylation of SMAD3 protein] (PMID 33995055)
- bellidifolin inhibits the reaction [TGFB1 protein results in increased expression of SMAD4 protein] (PMID 33995055)
- bellidifolin inhibits the reaction [Isoproterenol results in increased expression of SOX9 protein] (PMID 35586685)
- bellidifolin inhibits the reaction [Isoproterenol results in increased expression of TNF mRNA] (PMID 37528096)

Effects on cell and tissue processes:
- bellidifolin inhibits the reaction [Isoproterenol results in decreased cardiac muscle cell development], in Heart (PMID 35586685)
- bellidifolin inhibits the reaction [Isoproterenol results in increased histone H3 acetylation], in Heart (PMID 37528096)
- bellidifolin inhibits the reaction [Isoproterenol results in increased positive regulation of collagen biosynthetic process], in Heart (PMID 33995055)
- bellidifolin inhibits the reaction [Isoproterenol results in increased positive regulation of phosphorylation of RNA polymerase II C-terminal domain], in Heart (PMID 37528096)
